Lesiczka2024 - Genome-scale Metabolic Model Midichloria mitochondrii (BioModels MODEL2404170001): Aflatoxin biosynthesis
Organism: Candidatus Midichloria mitochondrii
1 reaction and 1 gene.
The model assigns no subsystems; reactions are grouped by the KEGG pathway of their KEGG reaction, so a group may be only a fragment of its pathway.

1. Acetyl-CoA carboxylase, EC 6.4.1.2
   Acetyl-CoA + ATP + Bicarbonate -> ADP + H+ + Malonyl CoA + Phosphate  (cytosol)
   Genes: Ir9_Mm_00203